SynGO synapse annotation of Lrp1
Organism: Mus musculus
Type: Gene Ontology causal activity model
Rationale: Shedding of the LRP1 extracellular domain is the regulated step during the proteolytical processing of LRP1, and cleavage by the γ-secretase complex to release the LRP1 intracellular domain follows constitutively. Figure 4: activation of NMDA receptors accelerates the rate of LRP1 proteolytical processing, but NMDA-induced increase of LRP1 cleavage does not involve direct binding of NMDA to LRP1. Figure 5: "LRP1 facilitates NMDA-induced degradation of PSD-95, and in the absence of LRP1, ubiquitinated PSD-95 Is increased, whereas NMDA-induced GluA1 internalization is reduced. ... Furthermore, NMDA treatment led to the accumulation of ubiquitinated PSD-95 in LRP1-deficient cortical neurons (Fig. 5B, a and b). Interestingly, treatment with the proteasome inhibitors MG-132 and epoxomicin blocked NMDA-induced degradation of PSD-95 neither in LRP1-deficient nor in control cells (data not shown). This indicates that degradation was non-proteasomal and that ubiquitination served a purpose other than delivery of PSD-95 to the proteasome, as found in an earlier work by Bianchetta et al. (26), who linked ubiquitination of PSD-95 to its interaction with the endocytosis machinery of neurons." Figure 6: "Examination of the AMPA receptor subunit GluA1, on the other hand, demonstrated greatly reduced NMDA-induced internalization of this receptor in the absence of LRP1 both by measurement of internalized protein and by biotin labeling of surface-localized subunits (Fig. 6A, a and b). Endocytosis of GluA1 and LRP1 followed a similar time course (Fig. 6A, a and c). Furthermore, we could show by co-immunoprecipitation from neuronal lysates that there is a physical interaction between LRP1 and GluA1 (Fig. 6B) that might play a role, directly or through other interacting proteins, in the effect of LRP1 on NMDA-induced GluA1 endocytosis.". Experimental description: M&M: "Primary cortical neurons were prepared from E15-E16 mouse embryos as described " antibody: "rabbit polyclonal antibody against a C-terminal epitope of LRP1" PMID:3266596

Annotated activities:
1. activity of Lrp1 [PMID 23760271]
   part of: regulation of postsynaptic neurotransmitter receptor internalization (occurs in glutamatergic synapse (part of cerebral cortex)) [PMID 23760271]

Gene products: Lrp1